MNXR178910: TRANS-RXNAVI-26524.ce.brachyexp.CPD0-1108_CPD0-1108

Reaction: PMF (MNXM01) [side 1] + beta-D-ribofuranose (MNXM3548) [side 1] = PMF (MNXM01) [side 2] + beta-D-ribofuranose (MNXM3548) [side 2]
Mass and charge balanced. Transport between compartments.
Compounds:
- PMF (MNXM01; mnx:PMF), H, charge 1, SMILES [H+]
- beta-D-ribofuranose (MNXM3548; chebi:47002), C5H10O5, charge 0, SMILES OC[C@H]1O[C@@H](O)[C@H](O)[C@@H]1O

The same reaction in each source database:
- ModelSEED rxn29624 (TRANS-RXNAVI-26524.ce.brachyexp.CPD0-1108_CPD0-1108): H+ [outside] + beta-D-Ribofuranose [outside] = H+ [inside] + beta-D-Ribofuranose [inside]
